Edoxudine Drug Metabolism (SMP0130750)

Organism: Homo sapiens
Category: Metabolite Pathway / Metabolic

Summary
Edoxudine is a drug that is not metabolized by the human body as determined by current research and biotransformer analysis. Edoxudine passes through the liver and is then excreted from the body mainly through the kidney.

Proteins
Solute carrier organic anion transporter family member 1B1 (SLCO1B1, Q9Y6L6)

Compounds and other labels in the diagram
Liver

References
PMID 29126136, PMID 10358072, PMID 10601278, PMID 10644574